A mathematical model

Component time_dependent_potassium_current_x_gate
  values: x = 0.01
  alpha_x = 0.5 * exp(0.0826 * (V + 50)) / (1 + exp(0.057 * (V + 50)))
  beta_x = 1.3 * exp((-0.06) * (V + 20)) / (1 + exp((-0.04) * (V + 20)))
  d(x)/dtime = alpha_x * (1 - x) - beta_x * x
Component second_inward_current
  values: P_si = 15 nanoA per millimolar
  i_siCa = 4 * P_si * (V - 50) / (RTONF * (1 - exp((-1) * (V - 50) * 2 / RTONF))) * (Cai * exp(100 / RTONF) - Cao * exp((-2) * (V - 50) / RTONF)) * d * f * f2
  i_siK = 0.01 * P_si * (V - 50) / (RTONF * (1 - exp((-1) * (V - 50) / RTONF))) * (Ki * exp(50 / RTONF) - Kc * exp((-1) * (V - 50) / RTONF)) * d * f * f2
  i_siNa = 0.01 * P_si * (V - 50) / (RTONF * (1 - exp((-1) * (V - 50) / RTONF))) * (Nai * exp(50 / RTONF) - Nao * exp((-1) * (V - 50) / RTONF)) * d * f * f2
  i_si = i_siCa + i_siK + i_siNa
Component extracellular_calcium_concentration
  values: Cao = 2 millimolar
Component Na_Ca_exchanger
  values: K_NaCa = 0.02 nanoA, n_NaCa = 3, gamma = 0.5, d_NaCa = 0.001
  i_NaCa = K_NaCa * (exp(gamma * (n_NaCa - 2) * V / RTONF) * Nai^n_NaCa * Cao - exp((gamma - 1) * (n_NaCa - 2) * V / RTONF) * Nao^n_NaCa * Cai) / ((1 + d_NaCa * (Cai * Nao^n_NaCa + Cao * Nai^n_NaCa)) * (1 + Cai / 0.0069))
Component extracellular_sodium_concentration
  values: Nao = 140 millimolar
Component extracellular_potassium_concentration
  values: Kc = 4 millimolar, Kb = 4 millimolar, pf = 0.7 per second, Ve = 0.00157 micrometre3
  i_mK = i_K1 + i_K + i_fK + i_siK + i_to - 2 * i_p
  d(Kc)/dtime = (-pf) * (Kc - Kb) + 1 * i_mK / (1 * Ve * F)
Component transient_outward_current
  values: Km_to = 10 millimolar, Km_Ca = 0.0005 millimolar, g_to = 0.28 microS per millimolar
  i_to = s * g_to * (0.2 + Kc / (Km_to + Kc)) * Cai / (Km_Ca + Cai) * (V + 10) / (1 - exp((-0.2) * (V + 10))) * (Ki * exp(0.5 * V / RTONF) - Kc * exp((-0.5) * V / RTONF))
Component hyperpolarising_activated_current
  values: g_f_K = 3 microS, Km_f = 45 millimolar, g_f_Na = 3 microS
  E_Na = RTONF * ln(Nao / Nai)
  E_K = RTONF * ln(Kc / Ki)
  i_fNa = y * Kc / (Kc + Km_f) * g_f_Na * (V - E_Na)
  i_fK = y * Kc / (Kc + Km_f) * g_f_K * (V - E_K)
  i_f = i_fNa + i_fK
Component sodium_potassium_pump
  values: I_p = 125 nanoA, K_mK = 1 millimolar, K_mNa = 40 millimolar
  i_p = I_p * Kc / (K_mK + Kc) * Nai / (K_mNa + Nai)
Component time_dependent_potassium_current
  values: i_K_max = 180 nanoA
  I_K = i_K_max * (Ki - Kc * exp((-V) / RTONF)) / 140
  i_K = x * I_K
Component fast_sodium_current_m_gate
  values: m = 0.01, delta_m = 1e-05 millivolt
  E0_m = V + 41
  alpha_m = {2000 if abs(E0_m) < delta_m; otherwise 200 * E0_m / (1 - exp((-0.1) * E0_m))}
  beta_m = 8000 * exp((-0.056) * (V + 66))
  d(m)/dtime = alpha_m * (1 - m) - beta_m * m
Component calcium_background_current
  values: g_Cab = 0.02 microS
  E_Ca = 0.5 * RTONF * ln(Cao / Cai)
  i_Ca_b = g_Cab * (V - E_Ca)
Component intracellular_potassium_concentration
  values: Ki = 140 millimolar
  d(Ki)/dtime = (-1) * i_mK / (1 * Vi * F)
Component sodium_background_current
  values: g_Nab = 0.18 microS
  i_Na_b = g_Nab * (V - E_Na)
Component second_inward_current_f_gate
  values: f = 1, delta_f = 0.0001 millivolt
  E0_f = V + 34
  alpha_f = {25 if abs(E0_f) < delta_f; otherwise 6.25 * E0_f / (exp(E0_f / 4) - 1)}
  beta_f = 50 / (1 + exp((-1) * (V + 34) / 4))
  d(f)/dtime = alpha_f * (1 - f) - beta_f * f
Component intracellular_calcium_concentration
  values: Ca_up = 2 millimolar, Cai = 5e-05 millimolar, tau_rep = 2 second, tau_rel = 0.05 second, Ca_up_max = 5 millimolar, Ca_rel = 1 millimolar, rCa = 2, K_mCa = 0.001 millimolar, p = 1, tau_up = 0.025 second
  i_up = 2 * 1 * Vi * F / (1 * tau_up * Ca_up_max) * Cai * (Ca_up_max - Ca_up)
  i_tr = 2 * 1 * V_rel * F / (1 * tau_rep) * p * (Ca_up - Ca_rel)
  alpha_p = 0.625 * (V + 34) / (exp((V + 34) / 4) - 1)
  beta_p = 5 / (1 + exp((-1) * (V + 34) / 4))
  i_rel = 2 * 1 * V_rel * F / (1 * tau_rel) * Ca_rel * Cai^rCa / (Cai^rCa + K_mCa^rCa)
  d(p)/dtime = alpha_p * (1 - p) - beta_p * p
  d(Ca_up)/dtime = 1 * (i_up - i_tr) / (2 * 1 * V_up * F)
  V_up = Vi * 0.05
  d(Ca_rel)/dtime = 1 * (i_tr - i_rel) / (2 * 1 * V_rel * F)
  V_rel = Vi * 0.02
  d(Cai)/dtime = (-1) * (i_siCa + i_Ca_b - 2 * i_NaCa / (n_NaCa - 2) - i_rel + i_up) / (2 * 1 * Vi * F)
Component fast_sodium_current
  values: g_Na = 750 microS
  E_mh = RTONF * ln((Nao + 0.12 * Kc) / (Nai + 0.12 * Ki))
  i_Na = g_Na * m^3 * h * (V - E_mh)
Component intracellular_sodium_concentration
  values: V_e_ratio = 0.1, length = 2 micrometre, Nai = 8 millimolar, radius = 0.05 micrometre
  V_Cell = 3.14159 * radius^2 * length
  Vi = V_Cell * (1 - V_e_ratio)
  d(Nai)/dtime = (-1) * (i_Na + i_Na_b + i_fNa + i_siNa + i_p * 3 + i_NaCa * n_NaCa / (n_NaCa - 2)) / (1 * Vi * F)
Component membrane
  values: T = 310 kelvin, R = 8314.47 joule per kilomole kelvin, F = 96485.3 coulomb per mole, C = 0.075 microF, V = -87 millivolt, i_pulse = 0 nanoA
  RTONF = R * T / F
  d(V)/dtime = (-(i_f + i_K + i_K1 + i_to + i_Na_b + i_Ca_b + i_p + i_NaCa + i_Na + i_si + i_pulse)) / C
Component hyperpolarising_activated_current_y_gate
  values: y = 0.2, delta_y = 1e-05 millivolt
  alpha_y = 0.05 * exp((-0.067) * (V + 52 - 10))
  E0_y = V + 52 - 10
  beta_y = {2.5 if abs(E0_y) < delta_y; otherwise 1 * E0_y / (1 - exp((-0.2) * E0_y))}
  d(y)/dtime = alpha_y * (1 - y) - beta_y * y
Component fast_sodium_current_h_gate
  values: h = 0.8
  alpha_h = 20 * exp((-0.125) * (V + 75))
  beta_h = 2000 / (320 * exp((-0.1) * (V + 75)) + 1)
  d(h)/dtime = alpha_h * (1 - h) - beta_h * h
Component time_independent_potassium_current
  values: Km_K1 = 210 millimolar, g_K1 = 920 microS
  i_K1 = g_K1 * Kc / (Kc + Km_K1) * (V - E_K) / (1 + exp((V + 10 - E_K) * 2 / RTONF))
Component second_inward_current_d_gate
  values: d = 0.005, delta_d = 0.0001 millivolt
  E0_d = V + 24 - 5
  alpha_d = {120 if abs(E0_d) < delta_d; otherwise 30 * E0_d / (1 - exp((-1) * E0_d / 4))}
  beta_d = {120 if abs(E0_d) < delta_d; otherwise 12 * E0_d / (exp(E0_d / 10) - 1)}
  d(d)/dtime = alpha_d * (1 - d) - beta_d * d
Component second_inward_current_f2_gate
  values: alpha_f2 = 5 per second, f2 = 1, K_mf2 = 0.001 millimolar
  d(f2)/dtime = alpha_f2 - f2 * (alpha_f2 + beta_f2)
  beta_f2 = Cai * alpha_f2 / K_mf2
Component transient_outward_current_s_gate
  values: s = 1
  alpha_s = 0.033 * exp((-V) / 17)
  beta_s = 33 / (1 + exp((-(V + 10)) / 8))
  d(s)/dtime = alpha_s * (1 - s) - beta_s * s

This is Di Francesco-Noble Purkinje Fibre Model 1985 (CellML model, repository ModelEngineering/ExplorerSB).

Publication: PMID 2578676

This model has been curated and unit-checked by Penny Noble of Oxford University and is known to run in PCEnv and COR and reproduce the results published in the paper it is based on.
During the years that followed the formulation of the McAllister-Noble-Tsien Purkinje fibre model in 1975 and the Beeler-Reuter mammalian ventricular model in 1977, many experiments were performed which provided a greater insight into the working of the ion channels in cardiac tissue. D. Di Francesco and D. Noble (1985) constructed a new model of cardiac electrical activity which sought to incorporate much of this new data (see the figure below).
The complete original paper reference is cited below:
A Model of the Cardiac Electrical Activity Incorporating Ionic Pumps and Concentration Changes - Simulations of Ionic Currents and Concentration Changes, Di Francesco, D. and Noble, D. Phil. Trans. R. Soc. Lond. , B307, 353-398. (The full text of the article is available to members on the JSTOR website.) PubMed ID: 2578676
The membrane physically contains the currents, exchangers and pumps, as indicated by the blue arrows in . The currents act independently and are not connected to each other. Several of the channels encapsulate and contain further components which represent activation and inactivation gates. The addition of an encapsulation relationship informs modellers and processing software that the gates are important parts of the current model. It also prevents any other components that aren't also encapsulated by the parent component from connecting to its gates, effectively hiding them from the rest of the model.
The breakdown of the model into components and the definition of encapsulation and containment relationships between them is somewhat arbitrary. When considering how a model should be broken into components, modellers are encouraged to consider which parts of a model might be re-used and how the physiological elements of the system being modelled are naturally bounded. Containment relationships should be used to provide simple rendering information for processing software (ideally, this will correspond to the layout of the physical system), and encapsulation should be used to group sets of components into sub-models.